isethionate degradation

Organisms with evidence: not recorded in this copy
Source: MetaCyc

Steps:
1. isethionate + oxygen + a reduced unknown electron carrier => sulfoacetaldehyde + 2 H2O + an oxidized unknown electron carrier (EC 1.1.1.-; RXN-4261)
   enzyme: isethionate dehydrogenase, gene not recorded; cofactors: FAD; inhibited by semicarbazide, Hg2+, iodoacetate, phenylhydrazine, p-chloromercuribenzoate

Identifier: PWY-2601
Pathway class: Sulfur Compound Metabolism
Expected taxonomic range: Bacteria
